EC 2.7.1.159: inositol-1,3,4-trisphosphate 5/6-kinase (BRENDA) (part 1 of 2)
Reaction: ATP + 1D-myo-inositol 1,3,4-trisphosphate = ADP + 1D-myo-inositol 1,3,4,5-tetrakisphosphate
Class: Transferases > Transferring phosphorus-containing groups > Phosphotransferases with an alcohol group as acceptor
Synonyms: 1,3,4-trisphosphate 5/6-kinase, 5/6 kinase, 5/6-kinase, At2G43980, AtITPK1, AtITPK2, AtITPK3, AtITPK4, inositol 1,3,4-triphosphate 5/6 kinase, inositol 1,3,4-triphosphate 5/6-kinase, inositol 1,3,4-trisphosphate 5/6-kinase, inositol 1,3,4-trisphosphate 5/6-kinase 4, inositol-1,3,4-trisphosphate kinase, Ins(1,3,4)P3 5/6-kinase, IP56K, Itpk-1, ITPK1, ITPK2, ITPK3, More, OsITL1
KEGG pathways: Inositol phosphate metabolism
MetaCyc pathways: 1D-myo-inositol hexakisphosphate biosynthesis I (from Ins(1,4,5)P3); 1D-myo-inositol hexakisphosphate biosynthesis II (mammalian); 1D-myo-inositol hexakisphosphate biosynthesis III (Spirodela polyrrhiza); 1D-myo-inositol hexakisphosphate biosynthesis IV (Dictyostelium); 1D-myo-inositol hexakisphosphate biosynthesis V (from Ins(1,3,4)P3); D-myo-inositol (1,4,5,6)-tetrakisphosphate biosynthesis; D-myo-inositol (3,4,5,6)-tetrakisphosphate biosynthesis

Protein in Arabidopsis thaliana: studied in [Wilson 1997]; ITPK3 (Q9SUG3) [Qin 2005]; ITPK4 (O80568), ITPK2 (O81893), ITPK1 (Q9SBA5), ITPK3 (Q9SUG3) (ITPK4 (O80568): AtITPK4 protein is distinguished from the other proteins by an extended N-terminal sequence (39 residues longer than that of AtITPK2). A blast search with amino acids 1-80 of AtITPK4 as query fails to identify significant homology to any proteins of other known functional annotation. In alignment, AtITPK4 has an extra 121 amino acids N-terminal to the start of the Entamoeba enzyme. AtITPK4 shows 14.9% identity and 25.7% similarity to the Entamoeba enzyme in a pairwise alignment.; ITPK2 (O81893): enzyme belongs to a larger family of ATP-grasp fold proteins; ITPK1 (Q9SBA5): enzyme belongs to a larger family of ATP-grasp fold proteins; ITPK3 (Q9SUG3): enzyme belongs to a larger family of ATP-grasp fold proteins) [Sweetman 2007]; ITPK2 (O81893) (gene ITPK2) [Tang 2013]; ITPK3 (Q9SUG3) (108 accessions, gene itpk3-1) [Chen 2016]; ITPK1 (Q9SBA5) [Kuo 2018]
Natural substrates and products in Arabidopsis thaliana: the enzyme is involved in photomorphogenesis under red light conditions [Qin 2005]; 1D-myo-inositol-1,3,4,5-tetrakisphosphate + ATP -> 1D-myo-inositol-1,3,4,6-tetrakisphosphate + ATP (enzyme displays isomerase activity) [Sweetman 2007]; 1D-myo-inositol-1,3,4-trisphosphate + ATP -> 1D-myo-inositol-1,3,4,6-tetrakisphosphate + ADP [Sweetman 2007]; 1D-myo-inositol-1,4,6-trisphosphate + 1D-myo-inositol-3,4,6-trisphosphate + 2 ATP -> 2 1D-myo-inositol-1,3,4,6-tetrakisphosphate + 2 ADP (racemic mixture) [Sweetman 2007]; 1D-myo-inositol-3,4,5,6-tetrakisphosphate + ATP -> 1D-myo-inositol-1,3,4,6-tetrakisphosphate + ATP (enzyme displays isomerase activity) [Sweetman 2007]; ATP + 1D-myo-inositol 1,3,4-trisphosphate -> ADP + 1D-myo-inositol 1,3,4,5-tetrakisphosphate [Sweetman 2007, Tang 2013, Chen 2016, Kuo 2018]; ATP + 1D-myo-inositol 1,3,4-trisphosphate -> ADP + 1D-myo-inositol 1,3,4,6-tetrakisphosphate [Sweetman 2007, Tang 2013, Chen 2016, Kuo 2018]; ATP + 1D-myo-inositol 1,3,4-trisphosphate -> ADP + 1D-myo-inositol 1,3,4,6-tetrakisphosphate (The substrate is converted to InsP4 but not to InsP5) [Sweetman 2007]; ATP + 1D-myo-inositol 1,4,6-trisphosphate + 1D-myo-inositol 3,4,6-trisphosphate -> ADP + inositol tetrakisphosphate (racemic mix of phosphates) [Sweetman 2007]; ATP + 1D-myo-inositol 3,4,5,6-tetrakisphosphate -> ADP + 1D-myo-inositol 1,3,4,5,6-pentakisphosphate [Sweetman 2007]; AtITPK4 differs from other family members in that it not display inositol 3,4,5,6-tetrakisphosphate 1-kinase activity. It displays inositol 1,4,5,6-tetrakisphosphate and inositol-1,3,4,5-tetrakisphosphate isomerase activity. With inositol tetrakisphosphate substrates, ITPK4 displays an isomerase activity (in the absence of inositol pentakisphosphate product) interpreting as phosphatase and kinase activity. AtITPK4 shows isomerase activity against other substrates. Removal of the 1- or 3-phosphate of inositol-1,3,4,6-tetrakisphosphate and subsequent rephosphorylation at the same position generates inositol-1,3,4,6-tetrakisphosphate. [Sweetman 2007]; enzyme displays both kinase and phosphatase activity. [Sweetman 2007]
Substrates and products in Arabidopsis thaliana: ATP + 1D-myo-inositol-1,3,4-trisphosphate -> ADP + 1D-myo-inositol-1,3,4,5-tetrakisphosphate (recombinant enzyme, 3fold lower activity compared to 1D-myo-inositol-1,3,4,6-tetrakisphosphate formation) [Wilson 1997]; ATP + 1D-myo-inositol-1,3,4-trisphosphate -> ADP + 1D-myo-inositol-1,3,4,6-tetrakisphosphate (recombinant enzyme, 3fold higher activity compared to 1D-myo-inositol-1,3,4,5-tetrakisphosphate formation) [Wilson 1997]; the enzyme performs autophosphorylation, the enzyme is associated with the COP9 signalosome, i.e. CSN [Qin 2005]; 1D-myo-inositol-1,4,5,6-tetrakisphosphate + ATP -> 1D-myo-inositol-1,3,4,6-tetrakisphosphate + ATP (AtITPK4 is more active against 1D-myo-inositol-1,4,5,6-tetrakisphosphate than against 1D-myo-inositol-3,4,5,6-tetrakisphosphate.) [Sweetman 2007]; ATP + 1D-myo-inositol-1,3,4-trisphosphate -> ? [Sweetman 2007]; the enzyme displays inositol 1,4,5,6-tetrakisphosphate and inositol 1,3,4,5-tetrakisphosphate isomerase activity. It lacks the Ins(3,4,5,6)P4 1-kinase [Sweetman 2007]; the enzyme also performs the reaction of EC 2.7.1.134, phosphorylation of position 1 of 1D-myo-inositol 3,4,5,6-tetrakisphosphate [Tang 2013, Chen 2016]
Cofactors in Arabidopsis thaliana: ATP [Sweetman 2007, Tang 2013, Chen 2016, Kuo 2018]; ATP (commentary) [Sweetman 2007]
Metals and ions in Arabidopsis thaliana: LiCl (10 mM in activity assay) [Sweetman 2007]; MgCl2 (6 mM in activity assay) [Sweetman 2007]; Mg2+ (required) [Tang 2013, Chen 2016, Kuo 2018]
KM in Arabidopsis thaliana: 0.042 mM for 1D-myo-inositol 1,3,4,6-tetrakisphosphate [Sweetman 2007]
Specific activity in Arabidopsis thaliana: not detected in mature flowers, but expression of trancript is confirmed by mRNA in situ analysis [Sweetman 2007]; 0.0044 µmol/min/mg [Sweetman 2007]
Function in Arabidopsis thaliana: malfunction (the epidermis structure of seed coat is irregularly formed in seeds of itpk2-1 mutant, resulting in the increased permeability of seed coat to tetrazolium salts. The cell wall shows a dramatic decrease in composition of suberin and cutin, which relate to the permeability of seed coat and the formation of which is accompanied with seed coat development. ITPK2 deficiency results in the distorted seed coat and crumpled columellas. Seed coat of itpk2-1 mutant presents high permeability to 2,3,5-triphenyltetrazolium and has less mucilage) [Tang 2013]; physiological function (enzyme ITPK2 plays an essential role in seed coat development and lipid polyester barrier formation) [Tang 2013]; malfunction (loss of this gene in itpk3-1 does neither affect phytate seed levels, nor seed Zn, Fe, and Mn but the micronutrient bioavailability is strongly reduced by seed phytate that forms complexes with seed cations. Low seed zinc is primarily caused by plant growth in Zn-deficient soil) [Chen 2016]; metabolism (measurement of Fe, Zn, and Mn concentrations in seeds of Arabidopsis thaliana accessions grown in Zn-deficient and Zn-amended conditions, overview. Inositol 1,3,4-trisphosphate 5/6-kinase 3 gene (ITPK3), located close to a significant nucleotide polymorphism associated with relative Zn seed concentrations, is dispensable for seed micronutrients accumulation in ecotype Col-0) [Chen 2016]; malfunction (although both ipk1-1 and itpk1 mutants exhibit decreased levels of InsP6 (phytate) and diphosphoinositol pentakisphosphate (PP-InsP5, InsP7), disruption of another ITPK family enzyme, ITPK4, which correspondingly causes depletion of InsP6 and InsP7, does not display similar phosphate-related phenotypes, which precludes these InsP species from being effectors. Notably, the level of D/L-Ins(3,4,5,6)P4 is concurrently elevated in both ipk1-1 and itpk1 mutants, which demonstrates a specific correlation with the misregulated phosphate phenotypes. The level of D/L-Ins(3,4,5,6)P4 is not responsive to phosphate starvation that instead manifests a shoot-specific increase in the InsP7 level. ITPK1 overexpression significantly decreases phosphate uptake activity, in contrast to the elevated uptake activity shown by itpk1 mutants. In addition, several PSR genes are downregulated in ITPK1-overexpressing lines compared with the wild-type (e.g. PHT1:2, SPX1, AT4, IPS1 and PAP17)) [Kuo 2018]; metabolism (the kinase activity of inositol pentakisphosphate 2-kinase (IPK1) is required for phytate (inositol hexakisphosphate, InsP6) synthesis, and is indispensable for maintaining phosphate homeostasis under phosphate-replete conditions. Inositol 1,3,4-trisphosphate 5/6-kinase 1 (ITPK1) plays an equivalent role. Genetic dissection of the roles for InsP and PP-InsP biosynthesis enzymes in regulation of phosphate homeostasis, overview) [Kuo 2018]
Function in Arabidopsis thaliana: physiological function (the enzyme is required for phytate (inositol hexakisphosphate, InsP6) synthesis and involved in maintaining phosphate homeostasis under phosphate-replete conditions) [Kuo 2018]
Localisation in Arabidopsis thaliana: nucleus [Qin 2005]; cell wall [Tang 2013]
Source tissue in Arabidopsis thaliana: flower [Qin 2005, Sweetman 2007]; leaf [Qin 2005, Sweetman 2007]; ubiquitous enzyme expression in tissues [Qin 2005]; root [Qin 2005, Sweetman 2007, Tang 2013]; seedling [Qin 2005]; silique [Qin 2005, Sweetman 2007]; stem [Qin 2005, Sweetman 2007]; anther [Sweetman 2007]; carpel [Sweetman 2007]; cauline leaf [Sweetman 2007]; cauline leaf (weak expression) [Sweetman 2007]; flower (expressed in male and female organs of young and mature flowers) [Sweetman 2007]; flower bud (young, AtITPK4 transcript is expressed throughout early flower development which culminates in the opening of the flower bud) [Sweetman 2007]; leaf (weak expression, vasculature) [Sweetman 2007]; petal [Sweetman 2007]; pollen [Sweetman 2007]; sepal [Sweetman 2007]; silique (weak expression, revealed expression in the seed and pod wall) [Sweetman 2007]; stamen [Sweetman 2007]; flower (very low expression level) [Tang 2013]; leaf (very low expression level) [Tang 2013]; expression pattern of isozyme ITPK2, no or very poor expression in stem [Tang 2013]; seed [Tang 2013, Kuo 2018]; seedling (very low expression level) [Tang 2013]; silique (very low expression level) [Tang 2013]
Post-translational modification in Arabidopsis thaliana: phosphoprotein (the enzyme performs autophosphorylation) [Qin 2005]
Variants in Arabidopsis thaliana: construction of an enzyme-deficient mutant line, phenotype with reduced hypocotyl [Qin 2005]; functional analysis of itpk2-1 mutant (SAIL_25_H09), phenotype, overview [Tang 2013]; construction of the homogenous At4g08170 mutant (SALK_120653C, NASCcode N653925) carrying a T-DNA insertion in the intron in wild-type line Col-0 [Chen 2016]; generation of itpk1-1 mutants, phenotype, overview. Genetic interaction analysis of bifunctional ITPK1 (EC 2.7.1.159/EC 2.7.1.134) and IPK1 (EC 2.7.1.158) with a genetic cross between ipk1-1 and itpk1 mutants. The ipk1-1 itpk1 double mutants exhibit more severe growth defects than single mutants and those that proceeded to the reproductive stage bore aborted seeds. Common elevation of D/L-Ins(3,4,5,6)P4 in itpk1 and ipk1-1 mutants [Kuo 2018]
Subunits in Arabidopsis thaliana: x * 36200, about, sequence calculation [Wilson 1997]
Molecular weight in Arabidopsis thaliana: 36200 Da (x * 36200, about, sequence calculation) [Wilson 1997]
pH optimum in Arabidopsis thaliana: 7.5 (assay at) [Sweetman 2007]
Temperature optimum in Arabidopsis thaliana: 30 °C (assay at) [Sweetman 2007]
pI in Arabidopsis thaliana: 6.1 (sequence calculation) [Wilson 1997]
Cloning in Arabidopsis thaliana: DNA and amino acid sequence determination and analysis, expression as tagged enzyme in Escherichia coli [Wilson 1997]; expression of His-tagged enzyme in Escherichia coli strain BL21 [Qin 2005]; expression in Escherichia coli [Sweetman 2007]; in Escherichia coli Rosetta, transformed with pET28a and pET28c containing 3 kinase cDNAs. Vector-encoded hexa-histidine (His) tags are added to all proteins. [Sweetman 2007]; gene ITPK2, expression analysis of wild-type and mutant enzymes by quantitative real-time PCR analysis [Tang 2013]; gene itpk3-1, genotyping, 108 different accessions, the Arabidopsis accessions differ in their response to Zn deficiency, quantitative real-time PCR enzyme expression anaysis, overview [Chen 2016]
Purification in Arabidopsis thaliana: recombinant His-tagged enzyme from Escherichia coli strain BL21 [Qin 2005]; Cells are pelleted and resuspended in buffer, sonicated, centrifuged and the supernatant of the lysate is retained. Ni2+-nitrilotriacetate resin prewashed in NiSO4 is added to the lysate and incubated. The resin is washed twice with 10 ml of 50 mM NaH2PO4, 300 mM NaCl and 20 mM imidazole (pH 8) to elute non-specifically bound proteins, and washed with of NaH2PO4, 300 mM NaCl and 250 mM imidazole to elute AtIPK1 protein. Bacterial lysates and protein fractions from the purification are analysed by SDS-PAGE. Protein concentration is determined by the Bradford assay. [Sweetman 2007]; Cells are pelleted and resuspended in buffer, sonicated, centrifuged and the supernatant of the lysate is retained. Ni2+-nitrilotriacetate resin prewashed in NiSO4 is added to the lysate and incubated. The resin is washed twice with 10 ml of 50 mM NaH2PO4, 300 mM NaCl and 20 mM imidazole (pH 8) to elute non-specifically bound proteins, and washed with of NaH2PO4, 300 mM NaCl and 250 mM imidazole to elute AtIPK1 protein. Bacterial lysates and protein fractions from the purification are analysed by SDS-PAGE. Protein concentration is determined by the Bradford method. [Sweetman 2007]; Cells are pelleted and resuspended in buffer, sonicated, centrifuged and the supernatant of the lysate is retained. Ni2+-nitrilotriacetate resin prewashed in NiSO4 is added to the lysate and incubated. The resin is washed twice with 10 ml of 50 mM NaH2PO4, 300 mM NaCl and 20 mM imidazole (pH 8) to elute non-specifically bound proteins, and washed with of NaH2PO4, 300 mM NaCl and 250 mM imidazole to elute AtIPK1 protein. Bacterial lysates and protein fractions from the purification are analysed by SDS/PAGE. Protein concentration is determined by Bradford assay. [Sweetman 2007]; Cells are pelleted and resuspended in buffer, sonicated, centrifuged and the supernatant of the lysate is retained. Ni2+-nitrilotriacetate resin prewashed in NiSO4 is added to the lysate and incubated. The resin is washed twice with 10 ml of 50 mM NaH2PO4, 300 mM NaCl and 20 mM imidazole (pH 8) to elute non-specifically bound proteins, and washed with of NaH2PO4, 300 mM NaCl and 250 mM imidazole to elute AtIPK1 protein. Bacterial lysates and protein fractions from the purification are analysed by SDS/PAGE. Protein concentration is determined by the Bradford method. [Sweetman 2007]
Names used in Arabidopsis thaliana: Itpk-1 [Qin 2005]; At2G43980 [Sweetman 2007]; AtITPK1 [Sweetman 2007]; AtITPK2 [Sweetman 2007]; AtITPK3 [Sweetman 2007]; AtITPK4 [Sweetman 2007]; inositol 1,3,4-trisphosphate 5/6-kinase [Sweetman 2007, Chen 2016]; inositol 1,3,4-trisphosphate 5/6-kinase 4 [Sweetman 2007]; ITPK2 [Tang 2013]; ITPK3 [Chen 2016]; cf. EC 2.7.1.134 [Chen 2016]; inositol 1,3,4-trisphosphate 5/6-kinase 1 [Kuo 2018]; ITPK1 [Kuo 2018]; see also EC 2.7.1.134 [Kuo 2018]

Protein in Homo sapiens: ITPK1 (Q13572) [Wilson 1996]; studied in [Verbsky 2005, Wilson 2001, Sun 2002, Sun 2003, Chamberlain 2007, Saiardi 2008, Zhang 2012]
Natural substrates and products in Homo sapiens: regulation of enzymes involved in the inositol phosphate metabolism in human cells, overview [Verbsky 2005]; the enzyme inhibits tumor necrosis factor alpha-induced apoptosis involving the activation of PARP, BID, caspase-3 and caspase-8, but protects not against etoposide- or cycloheximide-induced apotosis, mechanism [Sun 2003]; integration of inositol phosphate signaling pathways via human ITPK1 [Chamberlain 2007]; 1D-myo-inositol-1,3,4,5,6-pentakisphosphate + ADP <=> 1D-myo-inositol-3,4,5,6-tetrakisphosphate + ATP (enzyme catalyzes both forward and reverse reaction; product: putative regulator of Ca2+-activated chloride channels.) [Saiardi 2008]; 1D-myo-inositol-1,3,4,5-tetrakisphosphate + ATP <=> 1D-myo-inositol-1,3,4,5,6-pentakisphosphate + ADP [Saiardi 2008]; 1D-myo-inositol-1,3,4,6-tetrakisphosphate + ATP <=> 1D-myo-inositol-1,3,4,5,6-pentakisphosphate + ADP [Saiardi 2008]; 1D-myo-inositol-1,3,4-trisphosphate + ATP <=> 1D-myo-inositol-1,3,4,5-tetrakisphosphate + ADP [Saiardi 2008]; 1D-myo-inositol-1,3,4-trisphosphate + ATP <=> 1D-myo-inositol-1,3,4,6-tetrakisphosphate + ADP [Saiardi 2008]; enzyme has both phosphatase and kinase activity [Saiardi 2008]; The enzyme can phosphorylate both 1D-myo-inositol-1,3,4-trisphosphate at the 5 or 6 positions and 1D-myo-inositol-3,4,5,6-tetrakisphosphate at the 1 position and can also dephosphorylate 1D-myo-inositol-1,3,4,5,6-pentaakisphosphate to 1D-myo-inositol-3,4,5,6-tetrakisphosphate [Saiardi 2008]; The phenomenon of intersubstrate transfer is only found in the human enzyme, which can use 1D-myo-inositol 1,3,4-trisphosphate to regulate increased cellular concentrations of 1D-myo-inositol-3,4,5,6-tetrakisphosphate [Saiardi 2008]; the various enzyme activities manifested by ITPK1 provide a molecular mechanism that allows the receptor-activated changes in phospholipase C activity and consequent increases in the concentration of 1D-myo-inositol 1,3,4-trisphosphate to regulate the abundance of 1D-myo-inositol-3,4,5,6-tetrakisphosphate [Saiardi 2008]
Substrates and products in Homo sapiens: ATP + 1D-myo-inositol-1,3,4-trisphosphate -> ADP + 1D-myo-inositol-1,3,4,5-tetrakisphosphate (lower activity compared to 1D-myo-inositol-1,3,4,6-tetrakisphosphate formation) [Wilson 1996]; ATP + 1D-myo-inositol-1,3,4-trisphosphate -> ADP + 1D-myo-inositol-1,3,4,6-tetrakisphosphate (higher activity compared to 1D-myo-inositol-1,3,4,5-tetrakisphosphate formation) [Wilson 1996]; ATP + 1D-myo-inositol-1,3,4,6-tetrakisphosphate -> ADP + 1D-myo-inositol-1,3,4,5,6-pentakisphosphate [Verbsky 2005]; ATP + 1D-myo-inositol-1,3,4-trisphosphate -> ADP + 1D-myo-inositol-1,3,4,5-tetrakisphosphate (5fold lower activity compared to 1D-myo-inositol-1,3,4,6-tetrakisphosphate formation) [Wilson 2001]; ATP + 1D-myo-inositol-1,3,4-trisphosphate -> ADP + 1D-myo-inositol-1,3,4,6-tetrakisphosphate (5fold higher activity compared to 1D-myo-inositol-1,3,4,5-tetrakisphosphate formation) [Wilson 2001]; ATP + ATF-2 -> ADP + phosphorylated ATF-2 (phosphorylation predominantly on serine residues) [Wilson 2001]; ATP + c-Jun -> ADP + phosphorylated c-Jun [Wilson 2001]; the enzyme is part of the COP9 signalosome complex consisting of 8 proteins [Wilson 2001]; ATP + 1D-myo-inositol-1,3,4-trisphosphate -> ADP + 1D-myo-inositol-1,3,4,5-tetrakisphosphate (substrate of the free enzyme and the COP9 signalosome complex) [Sun 2002]; ATP + 1D-myo-inositol-1,3,4-trisphosphate -> ADP + 1D-myo-inositol-1,3,4,6-tetrakisphosphate (substrate of the free enzyme and the COP9 signalosome complex) [Sun 2002]; ATP + c-Jun -> ADP + phosphorylated c-Jun (substrate of the free enzyme and the COP9 signalosome complex, which both show no activity with the 1-79 residue fragment of c-Jun) [Sun 2002]; ATP + IkappaBalpha -> ADP + phosphorylated IkappaBalpha (substrate of the free enzyme and the COP9 signalosome complex) [Sun 2002]; ATP + p53 -> ADP + phosphorylated p53 (substrate of the free enzyme and the COP9 signalosome complex) [Sun 2002]; the enzyme associates with the COP9 signalosome, an complex of 8 proteins, by binding to CSN1 [Sun 2002]; ATP + 1D-myo-inositol-1,3,4-trisphosphate -> ADP + 1D-myo-inositol-1,3,4,5-tetrakisphosphate [Sun 2003]; ATP + 1D-myo-inositol-1,3,4-trisphosphate -> ADP + 1D-myo-inositol-1,3,4,6-tetrakisphosphate [Sun 2003]
Cofactors in Homo sapiens: ATP [Wilson 1996, Verbsky 2005, Wilson 2001, Sun 2002, Sun 2003, Saiardi 2008]; ADP [Saiardi 2008]
Metals and ions in Homo sapiens: Mg2+ [Wilson 1996, Verbsky 2005, Wilson 2001, Sun 2002, Sun 2003]; KCl [Verbsky 2005]
Activators (+) in Homo sapiens: CSN1 (the enzyme associates with the COP9 signalosome, an complex of 8 proteins, by binding to CSN1, activates) [Sun 2002]
Inhibitors (-) in Homo sapiens: protein kinase A (slight inhibition of enzyme activity with ATF-2 as substrate) [Wilson 2001]; curcumin (inhibits both the free enzyme and the COP9 signalosome complex-associated kinase) [Sun 2002]
KM in Homo sapiens: kinetics, recombinant enzyme with CSN1 [Sun 2002]
kcat in Homo sapiens: 5 s-1 for 1D-myo-inositol-1,3,4-trisphosphate (pH 7.6, 37°C, in absence of CSN1, first order rate constant) [Sun 2002]; 20 s-1 for 1D-myo-inositol-1,3,4-trisphosphate (pH 7.6, 37°C, in presence of CSN1, first order rate constant) [Sun 2002]
Specific activity in Homo sapiens: 500 µmol/min/mg (purified recombinant enzyme from Sf21 cells, with substrate 1D-myo-inositol-1,3,4-trisphosphate) [Wilson 2001]
Localisation in Homo sapiens: nucleus [Sun 2003]
Source tissue in Homo sapiens: brain [Wilson 1996]; HeLa cell [Verbsky 2005, Sun 2003]
Post-translational modification in Homo sapiens: isoform ITPK1 can be acetylated by the acetyltransferases CREB-binding protein, CBP, and p300 both in vivo and in vitro and can be deacetylated by mammalian silent information regulator 2, SIRT1. Acetylation of ITPK1 decreases its enzyme activity and protein stability, and inhibits the synthesis of higher phosphorylated forms of inositol polyphosphates in the inositol signaling pathway. The acetylation sites are lysine residues 340, 383, and 410, which are all located on the surface of the protein [Zhang 2012]
Variants in Homo sapiens: enzyme silencing in HeLa cells decreases the levels of inositol pentakisphosphate and inositol hexakisphosphate, while overexpression in HEK-293 cells increases the levels of InsP4, InsP5, and InsP6, overview [Verbsky 2005]; enzyme overexpression in HEK-293 cells inhibits TNFalpha-induced activation of caspases-8, -3, and -9, siRNA gene silencing of the enzyme in HeLa cells results in higher susceptibility of the cells to TNFalpha-induced apoptosis [Sun 2003]
Subunits in Homo sapiens: x * 45600, about, sequence calculation [Wilson 1996]
Molecular weight in Homo sapiens: 45600 Da (x * 45600, about, sequence calculation) [Wilson 1996]; 60000 Da (COP9 signalosome, gel filtration) [Sun 2002]
pH optimum in Homo sapiens: 7.5 (assay at) [Wilson 1996, Wilson 2001]; 7.2 (assay at) [Verbsky 2005]; 7.6 (assay at) [Sun 2002]
Temperature optimum in Homo sapiens: 37 °C (assay at) [Wilson 1996, Verbsky 2005, Wilson 2001, Sun 2002]
pI in Homo sapiens: 6 (sequence calculation) [Wilson 1996]
Cloning in Homo sapiens: DNA and N-terminal amino acid sequence determination and analysis, expression as His-tagged enzyme in Escherichia coli [Wilson 1996]; stable overexpression in HEK-293 cells [Verbsky 2005]; expression in 293 cells, expression in Spodoptera frugiperda Sf21 cells using the baculovirus infection system [Wilson 2001]; expression of the enzyme tagged with 6 repeats of Myc at the N-terminus in Spodoptera frugiperda Sf21 cells using the baculovirus infection system, expression of His6-tagged and of FLAG-tagged enzyme in Escherichia coli strain BL21(DE3), co-overexpression of the enzyme with CSN1 in HeLa cells [Sun 2002]; expression in HeLa cells and in HEK-293 cells [Sun 2003]; expression in Sf9 cells and HEK-293 cells [Zhang 2012]
Purification in Homo sapiens: recombinant His-tagged enzyme from Escherichia coli by adsorption and calmodulin affinity chromatography [Wilson 1996]; recombinant enzyme from insect Sf21 cells, recombinant enzyme partially from 293 cells by ion exchange chromatography [Wilson 2001]; recombinant enzyme from insect Sf21 cells to homogeneity [Sun 2002]
Names used in Homo sapiens: Ins(1,3,4)P3 5/6-kinase [Verbsky 2005]; 5/6 kinase [Sun 2003]; inositol 1,3,4-trisphosphate 5/6-kinase [Chamberlain 2007]; ITPK1 [Chamberlain 2007, Saiardi 2008, Zhang 2012]; inositol 1,3,4-triphosphate 5/6 kinase [Saiardi 2008]

Protein in Glycine max: ITPK2 (A7X665) (cv. Pusa-16, grown in the fields of Division of Genetics, I.A.R.I, New Delhi) [Marathe 2018a, Marathe 2018b]
Natural substrates and products in Glycine max: ATP + 1D-myo-inositol 1,3,4-trisphosphate -> ADP + 1D-myo-inositol 1,3,4,5-tetrakisphosphate [Marathe 2018a, Marathe 2018b]; ATP + 1D-myo-inositol 1,3,4-trisphosphate -> ADP + 1D-myo-inositol 1,3,4,6-tetrakisphosphate [Marathe 2018a, Marathe 2018b]
Cofactors in Glycine max: ATP [Marathe 2018a, Marathe 2018b]
Metals and ions in Glycine max: Mg2+ (required) [Marathe 2018a, Marathe 2018b]
Function in Glycine max: evolution (phylogenetic tree showing the evolutionary relatedness of GmITPK2 with ITPKs of monocot and dicot species using Entamoeba histolytica (EhITPK) as an outgroup member) [Marathe 2018a]; metabolism (following the formation of myo-inositol-3-phosphate, sequential phosphorylation reactions via action of various inositol phosphate kinases-myo-inositol kinase (Mik), inositol 1,3,4-trisphosphate kinase (Itpk), inositol 1,4,5-trisphosphate 3/6 kinase (Ipk2), and inositol 1,3,4,5,6-pentakisphosphate kinase (Ipk1) lead to phytic acid (PA, myo-inositol 1,2,3,4,5,6-hexakisphosphate) synthesis via the lipid-independent pathway and fine-tune the phosphorous flux towards PA accumulation) [Marathe 2018a]; enzyme homology-based modeling and structure comparisons, overview. Active site mapping and molecular docking with ATP [Marathe 2018a]; physiological function (inositol 1,3,4-trisphosphate kinase-2 (GmItpk2), catalyzing the ATP-dependent phosphorylation of inositol 1,3,4-trisphosphate (IP3) to inositol 1,3,4,5-tetraphosphate or inositol 1,3,4,6-tetraphosphate, is a key enzyme diverting the flux of inositol phosphate pool towards phytate biosynthesis) [Marathe 2018a]; physiological function (inositol 1,3,4, trisphosphate 5/6 kinase (ITPK), a polyphosphate kinase that converts inositol 1,3,4-trisphosphate to inositol 1,3,4,5/6-tetraphosphate, averting the inositol phosphate pool towards phytic acid (PA) biosynthesis, is a key regulator that exists in four different isoforms in soybean. Role of inositol 1,3,4-trisphosphate 5/6 kinase-2 (GmITPK2) as a dehydration and salinity stress regulator in Glycine max. The significantly higher expression of GmITPK2 under drought and salinity stress suggests its role in providing tolerance mechanism against abiotic stress) [Marathe 2018b]
Expression in Glycine max: up-regulated (GmITPK2 is an early dehydration responsive gene which is also induced by dehydration and exogenous treatment with abscisic acid) [Marathe 2018a]; expression profiling of the GmITPK transcripts under different experimental conditions of drought and salinity stress. Plants treated with 200 mM NaCl, the transcript expression of GmITPK2 is maximal 1 h after treatment i.e. 7.09fold and gradually reduced to 2.82fold 8 h after treatment. A steady upregulation is observed in plants treated with 0.1 mM abscisic acid as the transcript accumulation increased gradually with time ranging from 1.0 to 14fold. In PEG-induced drought stress the transcript accumulation is maximal (6.6fold) 1 h after treatment and steadily decreases to 3.4 8 h after treatment. The transcript profiles show a higher fold change in the expression GmITPK2 alone, compared to remaining members of GmITPK gene family [Marathe 2018b]
Localisation in Glycine max: cytosol (cytosolic localization of GmITPK2 protein is predicted by CELLO tool with a reliability index of 2.976) [Marathe 2018a]; cytosol [Marathe 2018b]
Source tissue in Glycine max: flower [Marathe 2018a]; root [Marathe 2018a]; seed (spatio-temporal transcript profiling signified GmItpk2 to be seed-specific, with higher transcript levels in the early stage of seed development, GmItpk2 expression profiling overview) [Marathe 2018a]; seedling [Marathe 2018a]; stem [Marathe 2018a]; seed [Marathe 2018b]
Subunits in Glycine max: x * 35000, SDS-PAGE [Marathe 2018a]; the predicted three-dimensional model confirms 12 alpha-helices and 14 beta-barrel sheets with ATP-binding site close to beta-sheet present towards the C-terminus of the protein molecule. Secondary structure prediction of GmITPK2 using PDBSum tool [Marathe 2018a]; x * 35000, recombinant His5-tagged enzyme, SDS-PAGE [Marathe 2018b]
Temperature optimum in Glycine max: 37 °C (in vivo assay at) [Marathe 2018b]
pI in Glycine max: 5.9 (sequence calculation) [Marathe 2018a]
Cloning in Glycine max: single copy Itpk2 gene, DNA and amino acid sequence determination and analysis, sequence comparisons and phylogenetic analysis, recombinant expression of His-tagged GmITPK2 in Escherichia coli strain BL21(DE3) [Marathe 2018a]; gene Itpk2, genetic organization and gene structure, isozyme sequence comparisons, in-silico analysis of the promoter region of ITPKs, the promoter region of GmITPK2 shows the presence of two MYB binding elements for drought inducibility and one for abscisic acid response, quantitative RT-PCR enzyme expression analysis. The His5-tagged GmITPK2-expressing recombinant Escherichia coli strain BL21(DE3) cells show tolerance to drought and salinity and thus demonstrate the functional redundancy of the gene across taxa [Marathe 2018b]
Purification in Glycine max: recombinant His5-tagged GmITPK2 from Escherichia coli strain BL21(DE3) by nickel affinity chromatography [Marathe 2018b]
Names used in Glycine max: GmItpk2 [Marathe 2018a, Marathe 2018b]; inositol 1,3,4 tris phosphate 5/6 kinase-2 [Marathe 2018a]; inositol 1,3,4 trisphosphate kinase-2 [Marathe 2018a]; inositol 1,4,5 trisphosphate 3/6 kinase [Marathe 2018a]; Ipk2 [Marathe 2018a]; ITPK2 [Marathe 2018a]; inositol 1,3,4-trisphosphate 5/6 kinase-2 [Marathe 2018b]

References:
[Wilson 1996] Wilson, M.P.; Majerus, P.W. Isolation of inositol 1,3,4-trisphosphate 5/6-kinase, cDNA cloning, and expression of the recombinant enzyme (1996), J. Biol. Chem., 271, 11904-11910.
[Verbsky 2005] Verbsky, J.W.; Chang, S.C.; Wilson, M.P.; Mochizuki, Y.; Majerus, P.W. The pathway for the production of inositol hexakisphosphate in human cells (2005), J. Biol. Chem., 280, 1911-1920.
[Wilson 1997] Wilson, M.P.; Majerus, P.W. Characterization of a cDNA encoding Arabidopsis thaliana inositol 1,3,4-trisphosphate 5/6-kinase (1997), Biochem. Biophys. Res. Commun., 232, 678-681.
[Wilson 2001] Wilson, M.P.; Sun, Y.; Cao, L.; Majerus, P.W. Inositol 1,3,4-trisphosphate 5/6-kinase is a protein kinase that phosphorylates the transcription factors c-Jun and ATF-2 (2001), J. Biol. Chem., 276, 40998-41004.
[Sun 2002] Sun, Y.; Wilson, M.P.; Majerus, P.W. Inositol 1,3,4-trisphosphate 5/6-kinase associates with the COP9 signalosome by binding to CSN1 (2002), J. Biol. Chem., 277, 45759-45764.
[Sun 2003] Sun, Y.; Mochizuki, Y.; Majerus, P.W. Inositol 1,3,4-trisphosphate 5/6-kinase inhibits tumor necrosis factor-induced apoptosis (2003), J. Biol. Chem., 278, 43645-43653.
[Qin 2005] Qin, Z.X.; Chen, Q.J.; Tong, Z.; Wang, X.C. The Arabidopsis inositol 1,3,4-trisphosphate 5/6 kinase, AtItpk-1, is involved in plant photomorphogenesis under red light conditions, possibly via interaction with COP9 signalosome (2005), Plant Physiol. Biochem., 43, 947-954.
[Sweetman 2007] Sweetman, D.; Stavridou, I.; Johnson, S.; Green, P.; Caddick, S.E.; Brearley, C.A. Arabidopsis thaliana inositol 1,3,4-trisphosphate 5/6-kinase 4 (AtITPK4) is an outlier to a family of ATP-grasp fold proteins from Arabidopsis (2007), FEBS Lett., 581, 4165-4171.
[Chamberlain 2007] Chamberlain, P.P.; Qian, X.; Stiles, A.R.; Cho, J.; Jones, D.H.; Lesley, S.A.; Grabau, E.A.; Shears, S.B.; Spraggon, G. Integration of inositol phosphate signaling pathways via human ITPK1 (2007), J. Biol. Chem., 282, 28117-28125.
[Saiardi 2008] Saiardi, A.; Cockcroft, S. Human ITPK1: a reversible inositol phosphate kinase/phosphatase that links receptor-dependent phospholipase C to Ca2+-activated chloride channels (2008), Sci. Signal., 1, 1-3.
[Zhang 2012] Zhang, C.; Majerus, P.W.; Wilson, M.P. Regulation of inositol 1,3,4-trisphosphate 5/6-kinase (ITPK1) by reversible lysine acetylation (2012), Proc. Natl. Acad. Sci. USA, 109, 2290-2295.
[Tang 2013] Tang, Y.; Tan, S.; Xue, H. Arabidopsis inositol 1,3,4-trisphosphate 5/6 kinase 2 is required for seed coat development (2013), Acta Biochim. Biophys. Sin. (Shanghai), 45, 549-560.
[Chen 2016] Chen, X.; Yuan, L.; Ludewig, U. Natural genetic variation of seed micronutrients of Arabidopsis thaliana grown in zinc-deficient and zinc-amended soil (2016), Front. Plant Sci., 7, 1070.
[Marathe 2018a] Marathe, A.; Krishnan, V.; Mahajan, M.M.; Thimmegowda, V.; Dahuja, A.; Jolly, M.; Praveen, S.; Sachdev, A. Characterization and molecular modeling of inositol 1,3,4 tris phosphate 5/6 kinase-2 from Glycine max (L) Merr. comprehending its evolutionary conservancy at functional level (2018), 3 Biotech, 8, 50 .
[Kuo 2018] Kuo, H.; Hsu, Y.; Lin, W.; Chen, K.; Munnik, T.; Brearley, C.; Chiou, T. Arabidopsis inositol phosphate kinases IPK1 and ITPK1 constitute a metabolic pathway in maintaining phosphate homeostasis (2018), Plant J., 95, 613-630 .
[Marathe 2018b] Marathe, A.; Krishnan, V.; Vinutha, T.; Dahuja, A.; Jolly, M.; Sachdev, A. Exploring the role of inositol 1,3,4-trisphosphate 5/6 kinase-2 (GmITPK2) as a dehydration and salinity stress regulator in Glycine max (L.) Merr. through heterologous expression in E. coli (2018), Plant Physiol. Biochem., 123, 331-341 .